Organism: Oryza sativa

Steps (the source gives no order; links and order are inferred where one step's product is used by another):

Reaction 1: Transcription of Nrat1
Equation: Nrat1 gene (LOC4328200) => Nrat1 mRNA
Compartment: nucleoplasm
ART1 regulates Al tolerance genes involved in internal and external detoxification of Al at different cellular levels including STAR1, ALS1, Nrat1, MGT1, CDT3 and STAR2 (Yamaji et al., 2009).
References, PMID: 19880795
Next: step 2

Reaction 2: Translation of Nrat1
Equation: Nrat1 mRNA [nucleoplasm] => Nrat1 [plasma membrane]
Next: step 3

Reaction 3: Influx of Al3+
Equation: Al3+ [extracellular region] => Al3+ [cytosol]
Enzyme or catalyst: Nrat1 [plasma membrane], aluminum ion transmembrane transporter activity
Nrat1 is a plasma membrane-localized transporter for trivalent Al, which is required for a prior step of final Al detoxification through sequestration of Al into vacuoles (Xia et al., 2010).
Where:
  Al3+ = aluminium(3+)
References, PMID: 20937890
Next: step 6

Reaction 4: Transcription of ALS1
Equation: ALS1 gene (ABCB25) => ALS1 mRNA
Compartment: nucleoplasm
ART1 regulates Al tolerance genes involved in internal and external detoxification of Al at different cellular levels including STAR1, ALS1, Nrat1, MGT1, CDT3 and STAR2 (Yamaji et al., 2009).
References, PMID: 19880795
Next: step 5

Reaction 5: Translation of ALS1
Equation: ALS1 mRNA [nucleoplasm] => ALS1 (ABCB25) [plant-type vacuole membrane]
Next: step 6

Reaction 6: Sequesteration of Al
Equation: Al3+ [cytosol] => Al3+ [plant-type vacuole lumen]
Enzyme or catalyst: ALS1 (ABCB25) [plant-type vacuole membrane], ABC-type transporter activity
OsALS1, a half‐size ABC transporter, localized at the tonoplast is responsible for sequestration of Al into the vacuoles, which is required for internal detoxification of Al in rice and is an important component of high Al tolerance in rice (Huang et al., 2011).
References, PMID: 22035218

Reaction 7: Transcription of CDT3
Equation: CDT3 gene => CDT3 mRNA
Compartment: nucleoplasm
ART1 regulates Al tolerance genes involved in internal and external detoxification of Al at different cellular levels including STAR1, ALS1, Nrat1, MGT1, CDT3 and STAR2 (Yamaji et al., 2009).
References, PMID: 19880795
Next: step 8

Reaction 8: Translation of CDT3
Equation: CDT3 mRNA [nucleoplasm] => CDT3 [plasma membrane]
Next: step 9

Reaction 9: Chelation of Al by peptide
Equation: CDT3 [plasma membrane] + Al3+ [extracellular region] => CDT3:Al [plasma membrane]
OsCDT3 is a plasma membrane localized peptide which plays a role in preventing Al into cells (Xia et al., 2013).
Where:
  CDT3:Al = complex of CDT3, Al3+
References, PMID: 23888867

Reaction 10: Transcription of MGT1
Equation: MGT1 gene (LOC4324927) => MGT1 mRNA
Compartment: nucleoplasm
ART1 regulates Al tolerance genes involved in internal and external detoxification of Al at different cellular levels including STAR1, ALS1, Nrat1, MGT1, CDT3 and STAR2 (Yamaji et al., 2009).
References, PMID: 19880795
Next: step 11

Reaction 11: Translation of MGT1
Equation: MGT1 mRNA [nucleoplasm] => MGT1 (MRS2-E) [plasma membrane]
Next: step 12

Reaction 12: Influx of Mg++
Equation: Mg2+ [extracellular region] => Mg2+ [cytosol]
Enzyme or catalyst: MGT1 (MRS2-E) [plasma membrane], magnesium ion transmembrane transporter activity
OsMGT1 is plasma membrane localized transporter for Mg in rice and up-regulation of this transporter gene is required for conferring Al tolerance by increasing Mg uptake into the cells. Upregulation of OsMGT1 is a component of high Al tolerance in rice (Chen et al., 2012).
References, PMID: 22732245

Reaction 13: Efflux of citrate
Equation: CIT [cytosol] => CIT [extracellular region]
Enzyme or catalyst: FRDL2 (Os10g0206800) [plasma membrane], citrate transmembrane transporter activity
OsFRDL2 is involved in the Al-induced secretion of citrate from the rice root but not in Fe translocation. Unlike OsFRDL4, OsFRDL2-mediated citrate secretion is via a different pathway and its contribution to Al tolerance in rice is relatively small (Yokosho et al., 2016).
Where:
  CIT = citrate(3-)
References, PMID: 26872836
Next: step 14

Reaction 14: Chelation of Al by citrate
Equation: CIT + Al3+ => Al:citrate
Compartment: extracellular region
Citrate transported out from the cell is able to chelate toxic Al, thereby detoxifying Al in the rhizosphere.
Where:
  Al:citrate = complex of Al3+, CIT

Reaction 15: Efflux of UDP-Glucose
Equation: UDP-Glc [cytosol] => UDP-Glc [extracellular region]
Enzyme or catalyst: STAR1:STAR2 [plasma membrane], UDP-glucose transmembrane transporter activity
STAR1-STAR2 transporter transports UDP-glucose. STAR1 encodes a nucleotide binding domain, while STAR2 encodes a transmembrane domain, of a bacterial-type ATP binding cassette (ABC) transporter. Both STAR1 and STAR2 are expressed mainly in the roots and are specifically induced by Al exposure. STAR1 and STAR2 form a complex that functions as an ABC transporter, which is required for detoxification of Al in rice (Huang et al., 2009). Localization of STAR1 and STAR2 proteins is unclear (Huang et al., 2009).
Where:
  UDP-Glc = UDP-alpha-D-glucose(2-)
  STAR1:STAR2 = complex of STAR1, STAR2
References, PMID: 19244140

Reaction 16: Transcription of STAR1
Equation: STAR1 gene (LOC4341938) => STAR1 mRNA
Compartment: nucleoplasm
ART1 regulates Al tolerance genes involved in internal and external detoxification of Al at different cellular levels including STAR1, ALS1, Nrat1, MGT1, CDT3 and STAR2 (Yamaji et al., 2009).
References, PMID: 19880795

Reaction 17: Transcription of STAR2
Equation: STAR2 gene (LOC4337635) => STAR2 mRNA
Compartment: nucleoplasm
Positive regulators: ART1 (STAR3) | ASR1 (Os02g0543000)
ART1 regulates Al tolerance genes involved in internal and external detoxification of Al at different cellular levels including STAR1, ALS1, Nrat1, MGT1, CDT3 and STAR2 (Yamaji et al., 2009).
References, PMID: 19880795

Reaction 18: Transcription of FRDL4
Equation: FRDL4 gene (LOC107275911) => FRDL4 mRNA
Compartment: nucleoplasm
Positive regulators: WRKY22
OsFRDL4 functions as a Al-induced citrate transporter, which secretes citrate from the roots to chelate Al outside. OsFRDL4 might be required only for the external Al detoxification and plays no role in the absence of Al and positively regulated by ART1 (Yokosho et al., 2011).
References, PMID: 29658118

Reaction 19: Transcription of ASR1
Equation: ASR1 gene => ASR1 mRNA (LOC4329601)
Compartment: nucleoplasm
Positive regulators: ASR5
In response to Al, ASR5 positively regulates ASR1 and together with ART1 enhances the STAR1/STAR2 complex to mask Al binding sites in the cell membrane (Arenhart et al., 2016).
References, PMID: 26476017

Participating genes (22): ABCB25, ALS1, ASR1, ASR5, CDT3, FRDL4, LOC107275911, LOC4324927, LOC4328200, LOC4329601, LOC4337635, LOC4341938, MGT1, MRS2-E, NRAT1, Nrat1, Os02g0543000, Os10g0206800, STAR1, STAR2, STAR3, WRKY22

These steps make up the pathway: Response to Aluminum stress
Plant Reactome R-OSA-9639136; GO: response to aluminum ion (GO:0010044)

Parent pathway: Response to heavy metals

Aluminium (Al) is a highly abundant metal in the earth’s crust, mostly in nontoxic forms. Its solubilization to toxic forms occurs in acid soils, a major worldwide problem. Soluble Al (mainly Al3+) shows phytotoxicity, which rapidly inhibits root elongation at the micromolar level, subsequently affecting the uptake of water and nutrients. Efflux of Al and internal Al detoxification are two mechanisms involve in response to Al toxicity. Al-induced secretion of citrate mediated by OsFRDL2 and OsFRDL4 cause chelation of Al outside of cell hence prevent Al entrance (Yokosho et al., 2016). A rapid Al-induced upregulation of OsMGT1 contributes to increased Mg concentration in the cytosol, thereby detoxifying Al (Chen et al., 2012). Al resistance transcription factor 1 (ART1) regulates genes implicated in Al tolerance (Yamaji et al., 2009). WRKY22 promotes Al‐induced increases in OsFRDL4 expression, thus enhancing Al‐induced citrate secretion and Al tolerance in rice (Li et al., 2018). OsART2 regulates different genes implicated in Al tolerance, indicating a supplementary pathway leading to Al tolerance in rice (Che et al., 2018). OsALS1 is responsible for internal detoxification of Al by sequestering Al into the vacuoles (Huang et al., 2011). OsCDT3 as a chelator plays a role in preventing Al into the cells (Xia et al., 2013).
References, PMID: 19244140, 23888867, 22035218, 19880795, 21880027, 26872836, 29888411, 24253199, 20937890, 26476017, 29658118, 22732245